SynGO synapse annotation of Napa
GO-CAM causal activity model. Organism: Mus musculus.
Rationale: Alpha-SNAP supports SV priming by determining the availability of free SNARE components, particularly during phases of high synaptic activity. Alpha-SNAP KO mice are embryonically lethal (probably due to its function in other cellular membrane trafficking processes) and couldn't be used in the study. Therefore a hypomorph mutant (HYH) was used that results in a 50% reduction in alpha-SNAP protein levels. Synaptic transmission in autaptic hippocampal neuron cultures was unaffected in this mutant (Fig.S5A-E). Beta-SNAP KO mice were generated in this study. Synaptic transmission in autaptic hippocampal neuron cultures was unaffected in beta-SNAP KO mice (Fig.S6). Therefore, in the study a Beta-SNAP KO / HYH-double mutant was used since the single mutants did not exhibit any phenotypes, indicating that alpha- and betaSNAP have largely redundant functions. Double mutant mice exhibited a 70% reduction in combined alpha/beta-SNAP protein levels in brain homogenates (Fig.4A), an increase in assembled SNARE complexes (Fig.4B) due to a defect in SNARE-complex disassembly, and a small (~25%) reduction in the basal RRP size measured by hypertonic sucrose and high-frequency stimulation, with no changes in the EPSC size (Fig. 4C-F;Fig. 5A-C). 40 Hz and 100 Hz stimulation and calcimycin treatment revealed a strong perturbation in RRP refilling in double mutant neurons during/after high activity and elevated calcium (Fig. 5D-F, 6E-H). Overexpression of alpha-SNAP in double mutant neurons rescued the phenotype (Fig.7). Exogenous glutamate application was not changed in the double mutant before or after 100 Hz stimulation, indicating a selective presynaptic effect (Fig.8). SNARE-binding assays demonstrate that alpha- and beta-SNAP do not differ in their ability to be incorporated in the 20S complex composed of the SNARE-complex, SNAPs and NSF (Fig.S2E), indicating that they do not have different interaction partners in the synapse and probably have largely redundant functions.. Experimental description: Mutant Mouse Lines: HYH mice were provided by Dr. C.A. Walsh... βSNAP-KO mice were generated... 6/6/2017 Pim - Species of the over-expression construct was disregared since it only served as a control for the KO effect (recue of phenotype).
Gene products: Napa

Annotated activities:
1. activity of Napa [PMID 21040848]
   part of: regulation of synaptic vesicle priming (occurs in brain) [PMID 21040848]
2. activity of Napa [PMID 21040848]
   part of: regulation of synaptic vesicle priming (occurs in glutamatergic synapse (part of hippocampal formation)) [PMID 21040848]